zinc finger and BTB domain-containing protein 4
KEGG ortholog K10491
Symbol: ZBTB4

## Functional classification
  KEGG Orthology (KO) > Brite Hierarchies > Protein families: genetic information processing > Transcription factors
  KEGG Orthology (KO) > Brite Hierarchies > Protein families: genetic information processing > Ubiquitin system
  Transcription factors > Eukaryotic type > Zinc finger > Cys2His2 BTB-ZF factors
  Ubiquitin system > Ubiquitin ligases (E3) > Multi subunit Ring-finger type E3 > Cul3 complex > Adoptor and target recognizing subunit (BTB)

## Genes in model organisms
  Homo sapiens (human): ZBTB4
  Mus musculus (house mouse): Zbtb4
  Rattus norvegicus (rat): Zbtb4

## References
  Yamada D et al. The human protein kinase HIPK2 phosphorylates and downregulates the methyl-binding transcription factor ZBTB4. Oncogene 28:2535-44 (2009) PMID:19448668
